Curated chemical-gene interactions, Comparative Toxicogenomics Database
Organism: Oncorhynchus mykiss

Effects on cell and tissue processes:
- [Chlorpyrifos affects regulation of response to salt stress] which results in increased secretion of the compound, in Serum (PMID 29304407)

Compound: Triiodothyronine (MeSH D014284)
